Curated chemical-gene interactions, Comparative Toxicogenomics Database
Organism: Oreochromis niloticus

The compound affects the activity of protein:
- CAT (PMID 16581305)

Compound: Copper (MeSH D003300)
